COL27A1 (Homo sapiens): relations recorded in Comparative Toxicogenomics Database
Pathway Commons computed the links between genes from records about chemicals. Many just mean that two genes share a chemical or a treatment in the cited papers.

COL27A1 has its expression controlled by NOG [PMID 27188386]; TGFB1 [PMID 30165855].
COL27A1 has its state changed by AQP7 [PMID 11972053, 32406909]; AQP9 [PMID 11972053, 19341753, 32406909]; AS3MT [PMID 28537708, 32406909]; CTSL [PMID 23968587, 32406909]; GSTO1 [PMID 16930657, 32406909]; PNP [PMID 12928150, 19248796, 32406909]; SLCO1B1 [PMID 16479312, 32406909].
COL27A1 is affected by 17beta-estradiol [PMID 30165855]; 2,3,7,8-tetrachlorodibenzodioxine [PMID 21570461, 22574217, 26377647]; 2-palmitoylglycerol [PMID 37199045]; Arsenic [PMID 25304211]; CGP 52608 [PMID 28238834]; Nor-9-carboxy-delta9-THC [PMID 30521419]; Resveratrol [PMID 23557933]; aflatoxin B1 [PMID 27153756, 30157460]; all-trans-retinoic acid [PMID 33167477]; amiodarone [PMID 19774075]; arsenite(3-) [PMID 32406909]; bisphenol A [PMID 30903817, 31601247]; copper(II) sulfate [PMID 16283523]; cyclosporin A [PMID 25562108]; dicrotophos [PMID 28302478]; dorsomorphin [PMID 27188386]; doxorubicin [PMID 29803840]; fulvestrant [PMID 31601247]; paracetamol [PMID 21420995]; perfluorooctane-1-sulfonic acid [PMID 27153767]; sunitinib [PMID 31533062]; trichostatin A [PMID 24935251, 26272509, 27188386]; tris(2-butoxyethyl) phosphate [PMID 29024780]; urethane [PMID 28818685]; valproic acid [PMID 29154799].
COL27A1 is in a complex with G3BP1; RORA.